GJA4 (Homo sapiens): relations recorded in Comparative Toxicogenomics Database
This database curates links between chemicals and genes. Its gene-to-gene pairs are inferred by rule, often only because both genes are linked to the same chemical, so the cited papers may not show a direct effect.

GJA4 has its expression controlled by PPARA [PMID 19710929].
GJA4 is affected by (-)-epigallocatechin 3-gallate [PMID 16084531]; 17beta-estradiol [PMID 17404688, 20660070]; Arsenic [PMID 25304211]; N-acetyl-L-cysteine [PMID 16084531]; Resveratrol [PMID 23557933]; arsenite(3-) [PMID 23974009]; astragaloside IV [PMID 36322813]; benzo[a]pyrene [PMID 27901495]; bisphenol F [PMID 33476716]; cadmium atom [PMID 35301059]; calcitriol [PMID 26485663]; dioxygen [PMID 26516004]; doxorubicin [PMID 29803840]; entinostat [PMID 27188386]; fonofos [PMID 22847954]; lycopene [PMID 16886892]; methotrexate [PMID 17400583]; methylparaben [PMID 17121429]; nickel atom [PMID 24768652]; parathion [PMID 22847954]; perfluorooctanoic acid [PMID 32971237]; pirinixic acid [PMID 19710929]; progesterone [PMID 17404688, 18692832, 20660070]; silicon dioxide [PMID 23806026]; terbufos [PMID 22847954].
GJA4 is affected by thimerosal [PMID 27188386]; triclosan [PMID 30510588]; valproic acid [PMID 17292431, 23179753, 25979313, 27188386, 29154799]; vorinostat [PMID 27188386].